Brodifacoum
KEGG compound C18694

[Properties]
Formula: C31H23BrO3
Exact mass: 522.0831
Mol weight: 523.41

[Classification]
Pesticides > Pesticides > Rodenticides > Coumarin rodenticides

[Cross-references]
CAS: 56073-10-0
PubChem: 124489368
